Relations between molecules in a Homo sapiens pathway from NCI Pathway Interaction Database (part 1 of 2).
Pathway Commons derived these pairs by rule from the database's reactions. Any PMIDs belong to those reactions, and may not test the pair.

- Ceramide affects MAP3K1 [PMID 7600581, 7600582, 7992057, 8910292, 9305638, 9487126 and 9 more].
- Ca ++ affects CALM1 [PMID 9852580, 15381065, 15628869]; CALM2, CALM3 [PMID 9852580]; CAMK2A [PMID 10777564, 12367511, 12482967, 12771126, 15363394, 16014732]; CAMK2B, CAMK2D; CAMK2G [PMID 7599959]; MAPK1, MAPK3 [PMID 1330321, 7898932, 7992057, 8223433, 8226933, 8248196 and 72 more]; STAT1 [PMID 11972023, 12817007, 26609140].
- GTP affects MAP3K1 [PMID 7600581, 7600582, 7992057, 8910292, 9305638, 9487126 and 9 more]; MAPK1, MAPK3 [PMID 1330321, 7898932, 7992057, 8223433, 8226933, 8248196 and 68 more]; PIK3CA [PMID 1375946, 1381348, 1655887, 1718989, 7499247, 7509794 and 56 more]; PIK3R1 [PMID 1375946, 1381348, 1655887, 1718989, 7499247, 7509794 and 62 more].
- 17beta-estradiol affects AKT1 [PMID 11029403, 11044445, 11438544, 11532940, 12431978, 15569929 and 22 more].
- sphingosine 1-phosphate affects MAPK1, MAPK3 [PMID 1330321, 7898932, 7992057, 8223433, 8226933, 8248196 and 71 more].
- AKT1 changes the state of MTOR [PMID 1614535, 10499523, 10567225, 10843732, 10910062, 11352916 and 154 more].
- CASP1 changes the state of IL1B [PMID 1574116, 7878046, 8035875, 8999548, 9121587, 10080100 and 8 more].
- CBL changes the state of RAP1A, RAP1B [PMID 10657627].
- Each of CD247, CD3D, CD3E, CD3G changes the state of CALM1, CALM2, CALM3 [PMID 1883394, 8125934, 9846481, 10677043, 11287959, 11972023 and 13 more]; CAMK2A [PMID 1883394, 8125934, 9846481, 10677043, 10777564, 11287959 and 16 more]; CSNK1A1, NFATC3 [PMID 1883394, 8125934, 9630228, 9846481, 10677043, 11287959 and 11 more]; FKBP1A [PMID 1715244, 1883394, 8125934, 9846481, 10677043, 11287959 and 11 more]; MAPK1, MAPK3 [PMID 1330321, 1883394, 7898932, 7992057, 8125934, 8223433 and 84 more]; NFATC2 [PMID 1883394, 8125934, 9846481, 10677043, 10788511, 11030334 and 14 more]; NOS3 [PMID 1883394, 8125934, 9846481, 10677043, 11287959, 11972023 and 11 more]; PPP3CB [PMID 1883394, 8125934, 9846481, 10677043, 11287959, 11972023 and 11 more]; PRKCA [PMID 1883394, 8125934, 8486706, 8903320, 9296496, 9398617 and 21 more]; PRKCB [PMID 1883394, 8125934, 8903320, 9296496, 9846481, 10327068 and 16 more]; PRKCD [PMID 1883394, 8125934, 9846481, 10677043, 11171046, 11287959 and 12 more]; PRKCG [PMID 1883394, 8125934, 9296496, 9846481, 10677043, 11287959 and 12 more]; PRRT2 [PMID 1883394, 8125934, 9846481, 10677043, 11287959, 11532940 and 11 more]; PTK2B [PMID 1883394, 8125934, 9846481, 10677043, 11287959, 11972023 and 12 more]; PTK2 [PMID 1883394, 8125934, 9846481, 10583594, 10677043, 11287959 and 13 more]; RASGRP2 [PMID 1883394, 8125934, 9846481, 10677043, 10918068, 11287959 and 12 more]; SPHK1 [PMID 1883394, 8125934, 9846481, 10463951, 10677043, 11287959 and 11 more].
- Each of CD4, CNGA3, CNGB3, FLNA, HLA-DRA, SH3BP2, TRAC, TRBC1 changes the state of CALM1, CALM2, CALM3 [PMID 1883394, 8125934, 9846481, 10677043, 11287959, 11972023 and 13 more]; CAMK2A [PMID 1883394, 8125934, 9846481, 10677043, 10777564, 11287959 and 16 more]; CSNK1A1, NFATC3 [PMID 1883394, 8125934, 9630228, 9846481, 10677043, 11287959 and 11 more]; FKBP1A [PMID 1715244, 1883394, 8125934, 9846481, 10677043, 11287959 and 11 more]; MAPK1, MAPK3 [PMID 1330321, 1883394, 7898932, 7992057, 8125934, 8223433 and 84 more]; NFATC2 [PMID 1883394, 8125934, 9846481, 10677043, 10788511, 11030334 and 14 more]; NOS3 [PMID 1883394, 8125934, 9846481, 10677043, 11287959, 11972023 and 11 more]; PPP3CB [PMID 1883394, 8125934, 9846481, 10677043, 11287959, 11972023 and 11 more]; PRKCA [PMID 1883394, 8125934, 8486706, 8903320, 9296496, 9398617 and 21 more]; PRKCB [PMID 1883394, 8125934, 8903320, 9296496, 9846481, 10327068 and 16 more]; PRKCD [PMID 1883394, 8125934, 9846481, 10677043, 11171046, 11287959 and 12 more]; PRKCG [PMID 1883394, 8125934, 9296496, 9846481, 10677043, 11287959 and 12 more]; PRRT2 [PMID 1883394, 8125934, 9846481, 10677043, 11287959, 11532940 and 11 more]; PTK2B [PMID 1883394, 8125934, 9846481, 10677043, 11287959, 11972023 and 12 more]; PTK2 [PMID 1883394, 8125934, 9846481, 10583594, 10677043, 11287959 and 11 more]; RASGRP2 [PMID 1883394, 8125934, 9846481, 10677043, 10918068, 11287959 and 12 more]; SPHK1 [PMID 1883394, 8125934, 9846481, 10463951, 10677043, 11287959 and 11 more].
- Each of CNGA1, CNGB1 changes the state of CALM1 [PMID 1379636, 1883394, 2422346, 2457685, 2578616, 6122609 and 34 more]; CALM2, CALM3 [PMID 1883394, 8125934, 9846481, 10677043, 11287959, 11972023 and 13 more]; CAMK2A [PMID 1379636, 1883394, 2422346, 2457685, 2578616, 7682292 and 27 more]; CSNK1A1 [PMID 1883394, 8125934, 9630228, 9846481, 10677043, 11287959 and 11 more]; FKBP1A [PMID 1715244, 1883394, 8125934, 9846481, 10677043, 11287959 and 11 more]; MAPK1, MAPK3 [PMID 1330321, 1883394, 7898932, 7992057, 8125934, 8223433 and 84 more]; NFATC2 [PMID 1379636, 1883394, 2422346, 2457685, 2578616, 7682292 and 28 more]; NFATC3 [PMID 1379636, 1883394, 2422346, 2457685, 2578616, 7682292 and 25 more]; NOS3 [PMID 1883394, 8125934, 9846481, 10677043, 11287959, 11972023 and 11 more]; PPP3CB [PMID 1379636, 1883394, 2422346, 2457685, 2578616, 7682292 and 29 more]; PRKCA [PMID 1379636, 1883394, 2422346, 2457685, 2578616, 7682292 and 36 more]; PRKCB [PMID 1379636, 1883394, 2422346, 2457685, 2578616, 7682292 and 30 more]; PRKCD [PMID 1379636, 1883394, 2422346, 2457685, 2578616, 7682292 and 22 more]; PRKCG [PMID 1883394, 8125934, 9296496, 9846481, 10677043, 11287959 and 12 more]; PRRT2 [PMID 1883394, 8125934, 9846481, 10677043, 11287959, 11532940 and 11 more]; PTK2B [PMID 1883394, 8125934, 9846481, 10677043, 11287959, 11972023 and 12 more]; PTK2 [PMID 1883394, 8125934, 9846481, 10583594, 10677043, 11287959 and 11 more]; RASGRP2 [PMID 1379636, 1883394, 2422346, 2457685, 2578616, 7682292 and 27 more]; SPHK1 [PMID 1883394, 8125934, 9846481, 10463951, 10677043, 11287959 and 11 more].
- CRKL changes the state of RAP1A [PMID 9560161, 10657627, 10753869, 11124936, 11278445, 11466412 and 9 more]; RAP1B [PMID 10657627, 10753869, 11278445, 11466412, 12006644, 12585966 and 7 more].
- GAB1 changes the state of ABI1 [PMID 1374684, 1381348, 1652056, 2466336, 2833705, 7543144 and 163 more]; ABI2, WASF1 [PMID 1374684, 1381348, 1652056, 2466336, 2833705, 7543144 and 151 more]; ADAP1 [PMID 1652056, 7982920, 8052307, 9029085, 9307042, 9593664 and 24 more]; AKT1 [PMID 1374684, 1381348, 1652056, 2466336, 2833705, 7543144 and 193 more]; AKT2 [PMID 1374684, 1381348, 1652056, 2466336, 2833705, 7543144 and 149 more]; AKT3 [PMID 1374684, 1381348, 1652056, 2466336, 2833705, 7543144 and 144 more]; APC, ARHGEF4 [PMID 1652056, 7982920, 8052307, 9029085, 9307042, 9593664 and 24 more]; ARAP3 [PMID 1652056, 7982920, 8052307, 9029085, 9307042, 9593664 and 24 more]; ARF6 [PMID 1652056, 7982920, 8052307, 9029085, 9307042, 9593664 and 27 more]; BRK1, CYFIP2, NCKAP1, WASF2 [PMID 1374684, 1381348, 1652056, 2466336, 2833705, 7543144 and 159 more]; BTK [PMID 1374684, 1381348, 1652056, 2466336, 2833705, 7543144 and 159 more]; CYTH1 [PMID 1652056, 7982920, 8052307, 9029085, 9072969, 9307042 and 25 more]; CYTH2 [PMID 1652056, 7982920, 8052307, 9029085, 9072969, 9307042 and 27 more]; CYTH3 [PMID 1652056, 7982920, 8052307, 9029085, 9072969, 9307042 and 28 more]; DOK1 [PMID 1652056, 7982920, 8052307, 9029085, 9307042, 9593664 and 25 more]; EPS8 [PMID 1652056, 7982920, 8052307, 9029085, 9307042, 9593664 and 29 more]; GSN [PMID 1652056, 7982920, 8052307, 8744948, 9029085, 9307042 and 24 more]; HRAS [PMID 1549362, 1652056, 2116237, 2121370, 2833817, 7637787 and 55 more]; ITK [PMID 1374684, 1381348, 1652056, 2466336, 2833705, 7543144 and 147 more]; MTOR [PMID 1652056, 7982920, 8052307, 9029085, 9307042, 9593664 and 27 more]; PDPK1 [PMID 1374684, 1381348, 1652056, 2466336, 2833705, 7543144 and 147 more]; PIK3CA [PMID 1375946, 1381348, 1652056, 1718989, 7499247, 7513258 and 70 more]; PIK3R1 [PMID 1375946, 1381348, 1718989, 7499247, 7513258, 7629060 and 43 more]; RAC1 [PMID 1374684, 1381348, 1652056, 2466336, 2833705, 7479768 and 354 more]; SGK1 [PMID 1652056, 7982920, 8052307, 9029085, 9307042, 9593664 and 25 more]; SOS1 [PMID 1374684, 1381348, 1652056, 2466336, 2833705, 7543144 and 167 more]; VAV2 [PMID 1374684, 1381348, 1652056, 2466336, 2833705, 7543144 and 155 more].
- Each of GNAI1, GNAI2, GNAI3, GNAO1, GNAZ changes the state of CALM1, CALM2, CALM3 [PMID 1883394, 8125934, 9846481, 10677043, 11287959, 11972023 and 13 more]; CAMK2A [PMID 1883394, 8125934, 9846481, 10677043, 10777564, 11287959 and 16 more]; CSNK1A1, NFATC3 [PMID 1883394, 8125934, 9630228, 9846481, 10677043, 11287959 and 11 more]; FKBP1A [PMID 1715244, 1883394, 8125934, 9846481, 10677043, 11287959 and 11 more]; MAPK1, MAPK3 [PMID 1330321, 1883394, 7898932, 7992057, 8125934, 8223433 and 84 more]; NFATC2 [PMID 1883394, 8125934, 9846481, 10677043, 10788511, 11030334 and 14 more]; NOS3 [PMID 1883394, 8125934, 9846481, 10376603, 10677043, 11029403 and 18 more]; PPP3CB [PMID 1883394, 8125934, 9846481, 10677043, 11287959, 11972023 and 11 more]; PRKCA [PMID 1883394, 8125934, 8486706, 8903320, 9296496, 9398617 and 21 more]; PRKCB [PMID 1883394, 8125934, 8903320, 9296496, 9846481, 10327068 and 16 more]; PRKCD [PMID 1883394, 8125934, 9846481, 10677043, 11171046, 11287959 and 12 more]; PRKCG [PMID 1883394, 8125934, 9296496, 9846481, 10677043, 11287959 and 12 more]; PRRT2 [PMID 1883394, 8125934, 9846481, 10677043, 11287959, 11532940 and 11 more]; PTK2B [PMID 1883394, 8125934, 9846481, 10677043, 11287959, 11972023 and 12 more]; PTK2 [PMID 1883394, 8125934, 9846481, 10583594, 10677043, 10753828 and 15 more]; RASGRP2 [PMID 1883394, 8125934, 9846481, 10677043, 10918068, 11287959 and 12 more]; SPHK1 [PMID 1883394, 8125934, 9846481, 10463951, 10677043, 11287959 and 11 more].
- HLA-DRB1 changes the state of CALM1, CALM2, CALM3 [PMID 1883394, 8125934, 9846481, 10677043, 11287959, 11972023 and 13 more]; CAMK2A [PMID 1883394, 8125934, 9846481, 10677043, 10777564, 11287959 and 16 more]; CSNK1A1, NFATC3 [PMID 1883394, 8125934, 9630228, 9846481, 10677043, 11287959 and 11 more]; FKBP1A [PMID 1715244, 1883394, 8125934, 9846481, 10677043, 11287959 and 11 more]; MAPK1, MAPK3 [PMID 1330321, 1883394, 7898932, 7992057, 8125934, 8223433 and 84 more]; NFATC2 [PMID 1883394, 8125934, 9846481, 10677043, 10788511, 11030334 and 14 more]; NOS3 [PMID 1883394, 8125934, 9846481, 10677043, 11287959, 11972023 and 11 more]; PPP3CB [PMID 1883394, 8125934, 9846481, 10677043, 11287959, 11972023 and 11 more]; PRKCA [PMID 1883394, 8125934, 8486706, 8903320, 9296496, 9398617 and 21 more]; PRKCB [PMID 1883394, 8125934, 8903320, 9296496, 9846481, 10327068 and 16 more]; PRKCD [PMID 1883394, 8125934, 9846481, 10677043, 11171046, 11287959 and 12 more]; PRKCG [PMID 1883394, 8125934, 9296496, 9846481, 10677043, 11287959 and 12 more]; PRRT2 [PMID 1883394, 8125934, 9846481, 10677043, 11287959, 11532940 and 11 more]; PTK2B [PMID 1883394, 8125934, 9846481, 10677043, 11287959, 11972023 and 12 more]; PTK2 [PMID 1883394, 8125934, 9388267, 9706149, 9755104, 9846481 and 22 more]; RASGRP2 [PMID 1883394, 8125934, 9846481, 10677043, 10918068, 11287959 and 12 more]; SPHK1 [PMID 1883394, 8125934, 9846481, 10463951, 10677043, 11287959 and 11 more].
- HRAS changes the state of ABI1 [PMID 1652056, 7982920, 8052307, 9029085, 9307042, 9593664 and 38 more]; ABI2, WASF1 [PMID 1652056, 7982920, 8052307, 9029085, 9307042, 9593664 and 25 more]; ADAP1 [PMID 1652056, 7982920, 8052307, 9029085, 9307042, 9593664 and 24 more]; AKT1 [PMID 1652056, 7637810, 7982920, 8052307, 8524413, 8617294 and 63 more]; AKT2, AKT3 [PMID 1652056, 7982920, 8052307, 9029085, 9307042, 9512493 and 24 more]; APC, ARHGEF4 [PMID 1652056, 7982920, 8052307, 9029085, 9307042, 9593664 and 24 more]; ARAP3 [PMID 1652056, 7982920, 8052307, 9029085, 9307042, 9593664 and 24 more]; ARF6 [PMID 1652056, 7982920, 8052307, 9029085, 9307042, 9593664 and 27 more]; BRK1, CYFIP2, NCKAP1 [PMID 1652056, 7982920, 8052307, 9029085, 9307042, 9593664 and 35 more]; BTK, ITK [PMID 1652056, 7982920, 8052307, 9029085, 9307042, 9326591 and 24 more]; CYTH1 [PMID 1652056, 7982920, 8052307, 9029085, 9072969, 9307042 and 25 more]; CYTH2 [PMID 1652056, 7982920, 8052307, 9029085, 9072969, 9307042 and 27 more]; CYTH3 [PMID 1652056, 7982920, 8052307, 9029085, 9072969, 9307042 and 28 more]; DOK1 [PMID 1652056, 7982920, 8052307, 9029085, 9307042, 9593664 and 25 more]; EPS8, SOS1 [PMID 1652056, 7982920, 8052307, 9029085, 9307042, 9593664 and 29 more]; GAB1 [PMID 1652056, 7982920, 8052307, 9029085, 9307042, 9593664 and 28 more]; GSN [PMID 1652056, 7982920, 8052307, 8744948, 9029085, 9307042 and 24 more]; MTOR [PMID 1652056, 7982920, 8052307, 9029085, 9307042, 9593664 and 27 more]; PDPK1 [PMID 1652056, 7982920, 8052307, 9029085, 9307042, 9593664 and 25 more]; PIK3CA [PMID 1375946, 1381348, 1652056, 1718989, 7499247, 7513258 and 55 more]; PIK3R1 [PMID 1375946, 1381348, 1718989, 7499247, 7513258, 8052307 and 28 more]; RAC1 [PMID 1652056, 7627555, 7982920, 8052307, 9029085, 9307042 and 67 more]; SGK1 [PMID 1652056, 7982920, 8052307, 9029085, 9307042, 9593664 and 25 more]; VAV2 [PMID 1652056, 7982920, 8052307, 9029085, 9307042, 9438848 and 25 more]; WASF2 [PMID 1652056, 7982920, 8052307, 9029085, 9307042, 9593664 and 34 more].
- IFNG changes the state of CALM1 [PMID 1883394, 8125934, 9846481, 10677043, 11287959, 11972023 and 17 more]; CALM2, CALM3 [PMID 1883394, 8125934, 9846481, 10677043, 11287959, 11972023 and 13 more]; CAMK2A [PMID 1883394, 8125934, 9846481, 10677043, 10777564, 11287959 and 16 more]; CAMK2B, CAMK2D, CAMK2G [PMID 11972023]; CSNK1A1, NFATC3 [PMID 1883394, 8125934, 9630228, 9846481, 10677043, 11287959 and 11 more]; FKBP1A [PMID 1715244, 1883394, 8125934, 9846481, 10677043, 11287959 and 11 more]; MAPK1, MAPK3 [PMID 1330321, 1883394, 7898932, 7992057, 8125934, 8223433 and 86 more]; NFATC2 [PMID 1883394, 8125934, 9846481, 10677043, 10788511, 11030334 and 14 more]; NOS3 [PMID 1883394, 8125934, 9846481, 10677043, 11287959, 11972023 and 13 more]; PIK3CA, PIK3R1 [PMID 1375946, 1381348, 1718989, 7499247, 7513258, 8383963 and 27 more]; PPP3CB [PMID 1883394, 8125934, 9846481, 10677043, 11287959, 11972023 and 11 more]; PRKCA [PMID 1883394, 8125934, 8486706, 8903320, 9296496, 9398617 and 21 more]; PRKCB [PMID 1883394, 8125934, 8903320, 9296496, 9846481, 10327068 and 16 more]; PRKCD [PMID 1883394, 8125934, 9846481, 10677043, 11171046, 11287959 and 12 more]; PRKCG [PMID 1883394, 8125934, 9296496, 9846481, 10677043, 11287959 and 12 more]; PRRT2 [PMID 1883394, 8125934, 9846481, 10677043, 11287959, 11532940 and 11 more]; PTK2B [PMID 1883394, 8125934, 9846481, 10677043, 11287959, 11972023 and 12 more]; PTK2 [PMID 1883394, 8125934, 9388267, 9706149, 9755104, 9846481 and 131 more]; PTPN11 [PMID 12270932]; RASGRP2 [PMID 1883394, 8125934, 9846481, 10677043, 10918068, 11287959 and 12 more]; SPHK1 [PMID 1883394, 8125934, 9846481, 10463951, 10677043, 11287959 and 11 more]; STAT1 [PMID 1281555, 7514165, 7537214, 7657660, 7690989, 8156998 and 14 more].
- IFNGR1 changes the state of CALM1, CALM2, CALM3 [PMID 1883394, 8125934, 9846481, 10677043, 11287959, 11972023 and 13 more]; CAMK2A [PMID 1883394, 8125934, 9846481, 10677043, 10777564, 11287959 and 16 more]; CAMK2B, CAMK2D, CAMK2G [PMID 11972023]; CSNK1A1, NFATC3 [PMID 1883394, 8125934, 9630228, 9846481, 10677043, 11287959 and 11 more]; FKBP1A [PMID 1715244, 1883394, 8125934, 9846481, 10677043, 11287959 and 11 more]; MAPK1, MAPK3 [PMID 1330321, 1883394, 7898932, 7992057, 8125934, 8223433 and 86 more]; NFATC2 [PMID 1883394, 8125934, 9846481, 10677043, 10788511, 11030334 and 14 more]; NOS3 [PMID 1883394, 8125934, 9846481, 10677043, 11287959, 11972023 and 11 more]; PIK3CA, PIK3R1 [PMID 1375946, 1381348, 1718989, 7499247, 7513258, 8383963 and 27 more]; PPP3CB [PMID 1883394, 8125934, 9846481, 10677043, 11287959, 11972023 and 11 more]; PRKCA [PMID 1883394, 8125934, 8486706, 8903320, 9296496, 9398617 and 21 more]; PRKCB [PMID 1883394, 8125934, 8903320, 9296496, 9846481, 10327068 and 16 more]; PRKCD [PMID 1883394, 8125934, 9846481, 10677043, 11171046, 11287959 and 12 more]; PRKCG [PMID 1883394, 8125934, 9296496, 9846481, 10677043, 11287959 and 12 more]; PRRT2 [PMID 1883394, 8125934, 9846481, 10677043, 11287959, 11532940 and 11 more]; PTK2B [PMID 1883394, 8125934, 9846481, 10677043, 11287959, 11972023 and 12 more]; PTK2 [PMID 1883394, 8125934, 9846481, 10583594, 10677043, 11287959 and 11 more]; PTPN11 [PMID 12270932]; RASGRP2 [PMID 1883394, 8125934, 9846481, 10677043, 10918068, 11287959 and 12 more]; SPHK1 [PMID 1883394, 8125934, 9846481, 10463951, 10677043, 11287959 and 11 more]; STAT1 [PMID 1281555, 7514165, 7537214, 7657660, 7690989, 8156998 and 8 more].
- JAK1 changes the state of ABI1 [PMID 1652056, 7982920, 8052307, 9029085, 9307042, 9593664 and 38 more]; ABI2, WASF1 [PMID 1652056, 7982920, 8052307, 9029085, 9307042, 9593664 and 25 more]; ADAP1 [PMID 1652056, 7982920, 8052307, 9029085, 9307042, 9593664 and 24 more]; AKT1 [PMID 1652056, 7637810, 7982920, 8052307, 8524413, 8617294 and 66 more]; AKT2, AKT3 [PMID 1652056, 7982920, 8052307, 9029085, 9307042, 9512493 and 27 more]; APC, ARHGEF4 [PMID 1652056, 7982920, 8052307, 9029085, 9307042, 9593664 and 24 more]; ARAP3 [PMID 1652056, 7982920, 8052307, 9029085, 9307042, 9593664 and 24 more]; ARF6 [PMID 1652056, 7982920, 8052307, 9029085, 9307042, 9593664 and 27 more]; BRK1, CYFIP2, NCKAP1 [PMID 1652056, 7982920, 8052307, 9029085, 9307042, 9593664 and 35 more]; BTK [PMID 1652056, 7530500, 7982920, 8052307, 9029085, 9178903 and 26 more]; CALM1, CALM2, CALM3 [PMID 1883394, 8125934, 9846481, 10677043, 11287959, 11972023 and 13 more]; CAMK2A [PMID 1883394, 8125934, 9846481, 10677043, 10777564, 11287959 and 16 more]; CAMK2B, CAMK2D, CAMK2G [PMID 11972023]; CSNK1A1, NFATC3 [PMID 1883394, 8125934, 9630228, 9846481, 10677043, 11287959 and 11 more]; CYTH1 [PMID 1652056, 7982920, 8052307, 9029085, 9072969, 9307042 and 25 more]; CYTH2 [PMID 1652056, 7982920, 8052307, 9029085, 9072969, 9307042 and 27 more]; CYTH3 [PMID 1652056, 7982920, 8052307, 9029085, 9072969, 9307042 and 28 more]; DOK1 [PMID 1652056, 7982920, 8052307, 9029085, 9307042, 9593664 and 25 more]; EPS8 [PMID 1652056, 7982920, 8052307, 9029085, 9307042, 9593664 and 29 more]; FKBP1A [PMID 1715244, 1883394, 8125934, 9846481, 10677043, 11287959 and 11 more]; GAB1 [PMID 1652056, 7982920, 8052307, 9029085, 9307042, 9593664 and 30 more]; GSN [PMID 1652056, 7982920, 8052307, 8744948, 9029085, 9307042 and 24 more]; HRAS [PMID 1371879, 1377053, 1460037, 1532814, 1549362, 1569084 and 160 more]; ITK [PMID 1652056, 7982920, 8052307, 9029085, 9307042, 9326591 and 24 more]; MAPK1 [PMID 1330321, 1883394, 7898932, 7992057, 8125934, 8223433 and 87 more]; MAPK3 [PMID 1330321, 1883394, 7871433, 7898932, 7992057, 8125934 and 94 more]; MTOR [PMID 1652056, 7982920, 8052307, 9029085, 9307042, 9593664 and 27 more]; NFATC2 [PMID 1883394, 8125934, 9846481, 10677043, 10788511, 11030334 and 14 more]; NOS3 [PMID 1883394, 8125934, 9846481, 10677043, 11287959, 11972023 and 11 more]; PDPK1 [PMID 1652056, 7982920, 8052307, 9029085, 9307042, 9593664 and 25 more].
- JAK1 changes the state of PIK3CA [PMID 1375946, 1381348, 1652056, 1718989, 7499247, 7499365 and 71 more]; PIK3R1 [PMID 1375946, 1381348, 1718989, 7499247, 7499365, 7513258 and 43 more]; PPP3CB [PMID 1883394, 8125934, 9846481, 10677043, 11287959, 11972023 and 11 more]; PRKCA [PMID 1883394, 8125934, 8486706, 8903320, 9296496, 9398617 and 21 more]; PRKCB [PMID 1883394, 7737351, 8125934, 8903320, 9296496, 9846481 and 17 more]; PRKCD [PMID 1883394, 8125934, 9846481, 10677043, 11171046, 11287959 and 12 more]; PRKCG [PMID 1883394, 8125934, 9296496, 9846481, 10677043, 11287959 and 12 more]; PRRT2 [PMID 1883394, 8125934, 9846481, 10677043, 11287959, 11532940 and 11 more]; PTK2B [PMID 1883394, 8125934, 9846481, 10677043, 11287959, 11972023 and 12 more]; PTK2 [PMID 1883394, 8125934, 9846481, 10583594, 10677043, 11287959 and 11 more]; PTPN11 [PMID 7513703, 7642582, 8505282, 8662827, 9285712, 9794795 and 5 more]; RAC1 [PMID 1652056, 7627555, 7982920, 8052307, 9029085, 9307042 and 67 more]; RASGRP2 [PMID 1883394, 8125934, 9846481, 10677043, 10918068, 11287959 and 12 more]; SGK1 [PMID 1652056, 7982920, 8052307, 9029085, 9307042, 9593664 and 25 more]; SOS1 [PMID 1652056, 7982920, 8052307, 9029085, 9307042, 9593664 and 31 more]; SPHK1 [PMID 1883394, 8125934, 9846481, 10463951, 10677043, 11287959 and 11 more]; STAT1 [PMID 1281555, 7510216, 7512451, 7514165, 7521688, 7537214 and 183 more]; VAV2 [PMID 1652056, 7982920, 8052307, 9029085, 9307042, 9438848 and 25 more]; WASF2 [PMID 1652056, 7982920, 8052307, 9029085, 9307042, 9593664 and 34 more].
- JAK2 changes the state of CALM1, CALM2, CALM3 [PMID 1883394, 8125934, 9846481, 10677043, 11287959, 11972023 and 13 more]; CAMK2A [PMID 1883394, 8125934, 9846481, 10677043, 10777564, 11287959 and 16 more]; CAMK2B, CAMK2D, CAMK2G [PMID 11972023]; CSNK1A1, NFATC3 [PMID 1883394, 8125934, 9630228, 9846481, 10677043, 11287959 and 11 more]; FKBP1A [PMID 1715244, 1883394, 8125934, 9846481, 10677043, 11287959 and 11 more]; MAPK1 [PMID 1330321, 1883394, 7651428, 7898932, 7992057, 8125934 and 918 more]; MAPK3 [PMID 1330321, 1835084, 1883394, 7535768, 7651428, 7687743 and 1053 more]; NFATC2 [PMID 1883394, 8125934, 9846481, 10677043, 10788511, 11030334 and 14 more]; NOS3 [PMID 1883394, 8125934, 9846481, 10677043, 11287959, 11972023 and 11 more]; PIK3CA [PMID 1375946, 1381348, 1718989, 7499247, 7499365, 7508938 and 58 more]; PIK3R1 [PMID 1375946, 1381348, 1718989, 7499247, 7499365, 7508938 and 59 more]; PPP3CB [PMID 1883394, 8125934, 9846481, 10677043, 11287959, 11972023 and 11 more]; PRKCA [PMID 1883394, 7612269, 8034732, 8125934, 8486706, 8903320 and 27 more]; PRKCB [PMID 1883394, 7612269, 8034732, 8125934, 8903320, 9296496 and 22 more]; PRKCD [PMID 1883394, 7499357, 7612269, 8034732, 8125934, 8749392 and 28 more]; PRKCG [PMID 1883394, 8125934, 9296496, 9846481, 10677043, 11287959 and 12 more]; PRRT2 [PMID 1883394, 8125934, 9846481, 10677043, 11287959, 11532940 and 11 more]; PTK2B [PMID 1883394, 8125934, 9846481, 10677043, 11287959, 11972023 and 12 more]; PTK2 [PMID 1883394, 8125934, 9846481, 10583594, 10677043, 10753828 and 15 more]; PTPN11 [PMID 8598196, 8943354, 9009077, 9062191, 9285712, 9600917 and 6 more]; RASGRP2 [PMID 1883394, 7612269, 8034732, 8125934, 9846481, 10677043 and 20 more]; SPHK1 [PMID 1883394, 8125934, 9846481, 10463951, 10677043, 11287959 and 11 more]; STAT1 [PMID 1281555, 7510216, 7512451, 7514165, 7521688, 7537214 and 187 more].
- LCK changes the state of ABI1 [PMID 1374684, 1381348, 1652056, 2466336, 2833705, 7543144 and 163 more]; ABI2, WASF1 [PMID 1374684, 1381348, 1652056, 2466336, 2833705, 7543144 and 151 more]; ADAP1 [PMID 1652056, 7982920, 8052307, 9029085, 9307042, 9593664 and 24 more]; AKT1 [PMID 1374684, 1381348, 1652056, 2466336, 2833705, 7543144 and 186 more]; AKT2 [PMID 1374684, 1381348, 1652056, 2466336, 2833705, 7543144 and 152 more]; AKT3 [PMID 1374684, 1381348, 1652056, 2466336, 2833705, 7543144 and 147 more]; APC, ARHGEF4 [PMID 1652056, 7982920, 8052307, 9029085, 9307042, 9593664 and 24 more]; ARAP3 [PMID 1652056, 7982920, 8052307, 9029085, 9307042, 9593664 and 24 more]; ARF6 [PMID 1652056, 7982920, 8052307, 9029085, 9307042, 9593664 and 27 more]; BRK1, CYFIP2, NCKAP1, WASF2 [PMID 1374684, 1381348, 1652056, 2466336, 2833705, 7543144 and 159 more]; BTK [PMID 1374684, 1381348, 1652056, 1708307, 2466336, 2833705 and 166 more]; CALM1, CALM2, CALM3 [PMID 1708307, 1883394, 8125934, 8316840, 8903320, 9115251 and 31 more]; CAMK2A [PMID 1883394, 8125934, 9846481, 10677043, 10777564, 11287959 and 16 more]; CSNK1A1, NFATC3 [PMID 1883394, 8125934, 9630228, 9846481, 10677043, 11287959 and 11 more]; CYTH1 [PMID 1652056, 7982920, 8052307, 9029085, 9072969, 9307042 and 25 more]; CYTH2 [PMID 1652056, 7982920, 8052307, 9029085, 9072969, 9307042 and 27 more]; CYTH3 [PMID 1652056, 7982920, 8052307, 9029085, 9072969, 9307042 and 28 more]; DOK1 [PMID 1652056, 7982920, 8052307, 9029085, 9307042, 9593664 and 26 more]; EPS8 [PMID 1652056, 7982920, 8052307, 9029085, 9307042, 9593664 and 29 more]; FKBP1A [PMID 1715244, 1883394, 8125934, 9846481, 10677043, 11287959 and 11 more]; GAB1 [PMID 1374684, 1381348, 1652056, 2466336, 2833705, 7543144 and 147 more]; GSN [PMID 1652056, 7982920, 8052307, 8744948, 9029085, 9307042 and 24 more]; HRAS [PMID 1379346, 1460037, 1532814, 1549362, 1652056, 1708307 and 110 more]; ITK [PMID 1374684, 1381348, 1652056, 2466336, 2833705, 7524075 and 162 more]; MAPK1 [PMID 1330321, 1883394, 7499846, 7898932, 7992057, 8125934 and 85 more]; MAPK3 [PMID 1330321, 1883394, 7898932, 7992057, 8125934, 8223433 and 84 more]; MTOR [PMID 1652056, 7982920, 8052307, 9029085, 9307042, 9593664 and 27 more]; NFATC2 [PMID 1708307, 1883394, 8125934, 8316840, 8903320, 9115251 and 32 more]; NOS3 [PMID 1883394, 8125934, 9846481, 10677043, 11287959, 11972023 and 11 more]; PDPK1 [PMID 1374684, 1381348, 1652056, 2466336, 2833705, 7543144 and 146 more].

Genes (112): ABI1, ABI2, ADAP1, AKT1, AKT2, AKT3, APC, ARAP3, ARF6, ARHGEF4, BRK1, BTK, CALM1, CALM2, CALM3, CAMK2A, CAMK2B, CAMK2D, CAMK2G, CASP1, CBL, CD247, CD3D, CD3E, CD3G, CD4, CEBPB, CNGA1, CNGA3, CNGB1, CNGB3, CREBBP, CRKL, CSNK1A1, CYFIP2, CYTH1, CYTH2, CYTH3, DAPK1, DOK1, EP300, EPS8, FKBP1A, FLNA, GAB1, GNAI1, GNAI2, GNAI3, GNAO1, GNAZ, GSN, HLA-DRA, HLA-DRB1, HRAS, IFNG, IFNGR1, IL1B, IRF1, IRF9, ITK, JAK1, JAK2, LCK, MAP2K1, MAP3K1, MAP3K11, MAPK1, MAPK3, MTOR, NCKAP1, NFATC2, NFATC3, NOS3, ORAI1, PDPK1, PIAS1, PIAS4, PIK3CA, PIK3R1, PPP3CB, PRKCA, PRKCB, PRKCD, PRKCG, PRKCQ, PRRT2, PTGES2, PTK2, PTK2B, PTPN11, PTPN2, RAC1, RAP1A, RAP1B, RAPGEF1, RASGRP2, SGK1, SH3BP2, SMAD7, SOCS1, SOS1, SPHK1, STAT1, TRAC, TRBC1, TRPC3, TRPC6, TRPV6, VAV2, WASF1, WASF2, ZAP70
Small molecules (5): 17beta-estradiol; Ca ++; Ceramide; GTP; sphingosine 1-phosphate

Pathway: IFN-gamma pathway